Candidate Homo sapiens genes, from OCR of the figure and alias matching: IRF3, TBK1, MLKL, CGAS

Caption: The cGAS–STING pathway in cell death, autophagy, and senescence. (A) The cGAS–STING pathway in MT stress-derived apoptosis. Permeabilization of the mitochondrial outer membrane induces the release of mtDNA and cytochrome c into the cytosol. The mtDNA then triggers the activation of the cGAS–STING pathway, leading to the production of type-I IFN and the association of cytochrome c with APAF1 to form the caspase-9-induced apoptosome. This structure further drives apoptosis and promotes caspase-3 and -7 production, which in turn causes the cleavage of cGAS and IRF-3. (B) The cGAS–STING pathway in virus-derived apoptosis. During infection with extracellular pathogens, the pathogen-related ER stress results in the direct recruitment of phosphorylated TBK1 by STING to trigger apoptosis via a BAX–BAK-dependent pathway. (C) The cGAS–STING pathway in pyroptosis. In specific cell types, STING is sorted into lysosomes after the activation of the cGAS–STING pathway, which leads to the permeabilization of the lysosome membrane and the release of cathepsins into the cytosol. Next, the cytosolic cathepsins trigger the activation of caspase-1 and NLRP3 inflammasome to drive K+ efflux-dependent pyroptosis. (D) The cGAS–STING pathway in necroptosis. The activation of the cGAS–STING pathway by mtDNA leads to the overexpression of type-I IFN and TNF-α. This overexpression further stimulates the activation of MLKL and RIPK to execute necroptosis. (E) The cGAS–STING pathway in autophagy. To prevent the overexpression of type-I IFN, STING traffics to the ERGIC after binding to cGAMP, independently of the recruitment of TBK1. This STING-containing ERGIC then acts as a source of LC3B, which is essential to autophagosome formation to induce autophagy. (F) The cGAS–STING pathway in senescence. When cells undergo ionizing radiation, the NL cannot maintain the NE structure, leading to the leakage of chromatin fragments (created by senescence-associated DNA damage) from the nucleus to the cytosol to initiate the overproduction of type-I IFN and SASP via the cGAS–STING pathway. Consequently, the overproduction of type-I IFN activates the p53-p21 signaling pathway to increase p16INK4 levels, a hallmark of cellular senescence. Abbreviations: MT stress, mitochondrial stress; mt DNA, mitochondrial DNA; APAF1, adapter apoptotic protease activating factor-1; BAX, BCL-2 associated X protein; BAK, BCL-2 homologous killer; K+ efflux, potassium efflux; type-I IFN, type-I interferon; TNF-α, tumor necrosis factor-α; MLKL, mixed lineage kinase domain-like protein; RIPK3, receptor-interacting serine/threonine protein kinase 3; LC3B, microtubule-associated proteins 1A/1B light chain 3B; SASP, senescence-associated secretory phenotype; cGAS–STING, cyclic GMP-AMP synthase-stimulator of interferon genes; IRF-3, interferon regulatory factor-3; ER, endoplasmic reticulum; TBK1, TANK-binding kinase 1; ERGIC, ER–Golgi intermediate compartment; NL, nuclear lamina; NE, nuclear envelope
Paper: Significance of the cGAS-STING Pathway in Health and Disease. Jinglin Zhou, et al. Int J Mol Sci. 2023 Sep;24(17). PMC10487967, F2
Pathway figure: CGAS–STING pathway in cell death, autophagy, and senescence
